Automatic matches of the figure's words to Homo sapiens gene names (unchecked): CD36, LEP, SLC27A6, EGR2, KLF4, SCD, TRIB3

Caption: (A) lncRNA-gene-PPAR signaling pathway network. (B) lncRNA-gene-fat cell differentiation network. (C) lncRNA-gene-fatty acid metabolism process network. Hexagons, circles and inverted triangles represent pathways, genes and lncRNAs, respectively. Note that color denotes differential expression levels. Red represents up-regulation, and green represents down-regulation. Size represents the importance of a node (Degree). The edge denotes the interaction strength.
Paper: Differential regulation of mRNAs and lncRNAs related to lipid metabolism in two pig breeds. Wanlong Huang, et al. Oncotarget. 2017 Oct 20;8(50):87539-87553. PMC5675652, Figure 6
Pathway figure: Differential regulation of mRNAs and lncRNAs related to lipid metabolism in two pig breeds
